EC 3.6.1.65: (d)CTP diphosphatase

Other names: (d)CTP diphosphohydrolase; (d)CTP pyrophosphohydrolase
Class: Hydrolases (EC 3.-.-.-) > Acting on acid anhydrides (EC 3.6.-.-) > In phosphorus-containing anhydrides (EC 3.6.1.-)
Reaction catalysed:
- CTP + H2O = CMP + diphosphate + H(+)
- dCTP + H2O = dCMP + diphosphate + H(+)
Rhea reactions: dCTP + H2O = dCMP + diphosphate + H(+) (RHEA:22636); CTP + H2O = CMP + diphosphate + H(+) (RHEA:27762)
Comments:
- The enzyme, characterized from the bacterium Escherichia coli, is specific for the pyrimidine nucleotides CTP and dCTP.
- It also acts on 5-methyl-dCTP, 5-hydroxy-dCTP and 8-hydroxy-dGTP.
Cofactors recorded on its proteins: Mg(2+) (1), Mn(2+) (1)

Swiss-Prot proteins (1 in 1 organisms):
- Escherichia coli (strain K12): nudG (P77788)
